Causal activity model. Organism: Saccharomyces cerevisiae S288C.

1. acetyl-CoA C-acetyltransferase activity, enabled by ERG10 [automatically integrated combinatorial: GO_REF:0000123]
   acetyl-CoA(4-) => acetoacetyl-CoA(4-) + coenzyme A(4-) [GO_REF:0000123]
   occurs in: cytosol [GO_REF:0000123]
   part of: obsolete farnesyl diphosphate biosynthetic process, mevalonate pathway [GO_REF:0000123]
   provides input for step 2 (ERG13 hydroxymethylglutaryl-CoA synthase activity) [automatically integrated combinatorial: GO_REF:0000123]

2. hydroxymethylglutaryl-CoA synthase activity, enabled by ERG13 [automatically integrated combinatorial: GO_REF:0000123]
   water + acetoacetyl-CoA(4-) + acetyl-CoA(4-) => hydron + (3S)-3-hydroxy-3-methylglutaryl-CoA(5-) + coenzyme A(4-) [GO_REF:0000123]
   occurs in: cytosol [GO_REF:0000123]
   part of: obsolete farnesyl diphosphate biosynthetic process, mevalonate pathway [GO_REF:0000123]
   provides input for step 3 (HMG2 hydroxymethylglutaryl-CoA reductase (NADPH) activity) [automatically integrated combinatorial: GO_REF:0000123]

3. hydroxymethylglutaryl-CoA reductase (NADPH) activity, enabled by HMG2 [automatically integrated combinatorial: GO_REF:0000123]
   hydron + (3S)-3-hydroxy-3-methylglutaryl-CoA(5-) + NADPH(4-) => (R)-mevalonate + coenzyme A(4-) + NADP(3-) [GO_REF:0000123]
   occurs in: cytosol [GO_REF:0000123]
   part of: obsolete farnesyl diphosphate biosynthetic process, mevalonate pathway [GO_REF:0000123]
   provides input for step 4 (ERG12 mevalonate kinase activity) [automatically integrated combinatorial: GO_REF:0000123]

4. mevalonate kinase activity, enabled by ERG12 [automatically integrated combinatorial: GO_REF:0000123]
   ATP(4-) + (R)-mevalonate => hydron + ADP(3-) + (R)-5-phosphonatomevalonate(3-) [GO_REF:0000123]
   occurs in: cytosol [GO_REF:0000123]
   part of: obsolete farnesyl diphosphate biosynthetic process, mevalonate pathway [GO_REF:0000123]
   provides input for step 5 (ERG8 phosphomevalonate kinase activity) [automatically integrated combinatorial: GO_REF:0000123]

5. phosphomevalonate kinase activity, enabled by ERG8 [automatically integrated combinatorial: GO_REF:0000123]
   ATP(4-) + (R)-5-phosphonatomevalonate(3-) => ADP(3-) + (R)-5-diphosphonatomevalonate(4-) [GO_REF:0000123]
   occurs in: cytosol [GO_REF:0000123]
   part of: obsolete farnesyl diphosphate biosynthetic process, mevalonate pathway [GO_REF:0000123]
   provides input for step 6 (MVD1 diphosphomevalonate decarboxylase activity) [automatically integrated combinatorial: GO_REF:0000123]

6. diphosphomevalonate decarboxylase activity, enabled by MVD1 [automatically integrated combinatorial: GO_REF:0000123]
   ATP(4-) + (R)-5-diphosphonatomevalonate(4-) => isopentenyl diphosphate(3-) + carbon dioxide + hydrogenphosphate + ADP(3-) [GO_REF:0000123]
   occurs in: cytosol [GO_REF:0000123]
   part of: obsolete farnesyl diphosphate biosynthetic process, mevalonate pathway [GO_REF:0000123]
   provides input for step 7 (IDI1 isopentenyl-diphosphate delta-isomerase activity) [automatically integrated combinatorial: GO_REF:0000123]

7. isopentenyl-diphosphate delta-isomerase activity, enabled by IDI1 [automatically integrated combinatorial: GO_REF:0000123]
   isopentenyl diphosphate(3-) => prenyl diphosphate(3-) [GO_REF:0000123]
   occurs in: cytosol [GO_REF:0000123]
   part of: obsolete farnesyl diphosphate biosynthetic process, mevalonate pathway [GO_REF:0000123]

Gene products: ERG10, ERG12, ERG13, ERG8, HMG2, IDI1, MVD1

Model: mevalonate pathway I